Organism: Mus musculus
Source: PhosphoSitePlus regulatory sites

Modified sites with a known effect (4):
- S5 phosphorylation: ___MDETsPLVSPER | function: protein degradation; molecular association, regulation; intracellular localization | protein binding: LAMP1 (induced); AP3D1 (induced) | note: Regulates the lysosomal degradation | PMID 25083612
- S9 phosphorylation: DETSPLVsPERAQPP | function: phosphorylation | PMID 25083612
- S47 phosphorylation: AAAGSGPsPPCSPGH | function: protein degradation; molecular association, regulation; intracellular localization | protein binding: LAMP1 (induced); AP3D1 (induced) | note: Regulates the lysosomal degradation | PMID 25083612
- S51 phosphorylation: SGPSPPCsPGHDRER | function: phosphorylation | PMID 25083612

Protein: Pi4k2a (phosphatidylinositol 4-kinase type 2 alpha)
Protein type: EC 2.7.1.67; Kinase, lipid; Motility/polarity/chemotaxis
UniProt: Q2TBE6
